Organism: Corynebacterium efficiens (strain DSM 44549 / YS-314 / AJ 12310 / JCM 11189 / NBRC 100395)

Sub-pathway: 3-dehydroquinate from D-quinate (NAD(+) route)
Member: Quinate/shikimate dehydrogenase (NAD(+)), gene aroE (CE0443), UniProt Q8FSF0, EC 1.1.1.-, 1.1.1.24
  L-quinate + NAD(+) = 3-dehydroquinate + NADH + H(+) [RHEA:22364]
  shikimate + NAD(+) = 3-dehydroshikimate + NADH + H(+) [RHEA:17741]
  Function: Involved in the biosynthesis of the chorismate, which leads to the biosynthesis of aromatic amino acids, and plays a key role in the quinate degradation pathway. Catalyzes the NAD(+)-dependent oxidation of both quinate and shikimate to 3-dehydroquinate and 3-dehydroshikimate, respectively. It can only use NAD.
  Evidence for the pathway: by similarity

Pathway: 3,4-dihydroxybenzoate biosynthesis (aromatic compound metabolism) in Corynebacterium efficiens (strain DSM 44549 / YS-314 / AJ 12310 / JCM 11189 / NBRC 100395).
